Signaling pathways affected by exosomal miR-199a-3p/145-5p
Umbilical mesenchymal stem cell-derived exosomes facilitate spinal cord functional recovery through the miR-199a-3p/145-5p-mediated NGF/TrkA signaling pathway in rats. Yang Wang, et al. Stem Cell Res Ther. 2021;12:117. PMC7879635, F9

Signaling pathways affected by exosomal miR-199a-3p/145-5p. Exogenous exosomes from human umbilical cord mesenchymal stem cells are taken up by damaged neurons and release abundant levels of miRNA-199a-3p/145-5p, which target Cblb and Cbl mRNAs to inhibit the ubiquitination-mediated degradation of TrkA. Sustained activation of p-Erk and p-Akt leads to persistent expression of Neu-N, NF-H, β-tubulin-III, and neurite outgrowth

Possible Homo sapiens genes, matched automatically to the figure's text: CD9, CD27, CD63, CBL, CBLB, NGF
